Methylation: reactions of human microbiome metabolites

Source: MiMeDB, the Microbial Metabolites Database

Reactions (main precursor => main product):
S-Adenosylmethionine => S-Adenosylhomocysteine; enzyme: Malonyl-[acyl-carrier protein] O-methyltransferase; found in 1 microbe, among them Escherichia coli; source PathBank
Tetrahydrofolic acid => 5,10-Methylene-THF; enzyme: Aminomethyltransferase; found in 1 microbe, among them Escherichia coli; source PathBank
L-Serine => Glycine; enzyme: Serine hydroxymethyltransferase; found in 1 microbe, among them Escherichia coli; source PathBank
5,10-Methenyltetrahydrofolic acid => N5-Formyl-THF; enzyme: Aminomethyltransferase; found in 1 microbe, among them Escherichia coli; source PathBank
alpha-Ketoisovaleric acid => Tetrahydrofolic acid; enzyme: 3-methyl-2-oxobutanoate hydroxymethyltransferase; found in 1 microbe, among them Escherichia coli; source PathBank
S-Adenosylmethionine => S-Adenosylhomocysteine; enzyme: Ubiquinone biosynthesis O-methyltransferase; found in 1 microbe, among them Escherichia coli; source PathBank
S-Adenosylmethionine => S-Adenosylhomocysteine; enzyme: Ubiquinone/menaquinone biosynthesis C-methyltransferase UbiE; found in 1 microbe, among them Escherichia coli; source PathBank
S-Methylmethionine => L-Methionine; enzyme: Homocysteine S-methyltransferase; found in 1 microbe, among them Escherichia coli; source PathBank
5-methyltetrahydropteroyltri-L-glutamate => L-Methionine; enzyme: 5-methyltetrahydropteroyltriglutamate--homocysteine methyltransferase; found in 1 microbe
L-Serine => Glycine; enzyme: Serine hydroxymethyltransferase, cytosolic; found in 1 microbe; source PathBank
L-Serine => Glycine; enzyme: Serine hydroxymethyltransferase, mitochondrial; found in 1 microbe; source PathBank
Glycine => 5,10-Methylene-THF; enzyme: Aminomethyltransferase, mitochondrial; found in 1 microbe; source PathBank
alpha-Ketoisovaleric acid => Tetrahydrofolic acid; enzyme: 3-methyl-2-oxobutanoate hydroxymethyltransferase; found in 1 microbe; source PathBank
5,10-Methenyltetrahydrofolic acid => N5-Formyl-THF; enzyme: Aminomethyltransferase, mitochondrial; found in 1 microbe; source PathBank
Tetrahydrofolic acid => 5,10-Methylene-THF; enzyme: Aminomethyltransferase, mitochondrial; found in 1 microbe, among them Saccharomyces cerevisiae; source PathBank
Selenohomocysteine => tetrahydropteroyltri-L-glutamate; enzyme: 5-methyltetrahydropteroyltriglutamate--homocysteine methyltransferase; found in 1 microbe; source PathBank
S-Adenosylmethionine => Fecosterol; enzyme: Sterol 24-C-methyltransferase ERG6; found in 1 microbe; source PathBank
S-Adenosylmethionine => S-Adenosylhomocysteine; enzyme: Phosphatidylethanolamine N-methyltransferase; found in 1 microbe; source PathBank
S-Adenosylmethionine => S-Adenosylhomocysteine; enzyme: Phosphatidyl-N-methylethanolamine N-methyltransferase; found in 1 microbe; source PathBank
S-Adenosylmethionine => PC(16:0/16:0); enzyme: Phosphatidyl-N-methylethanolamine N-methyltransferase; found in 1 microbe; source PathBank
S-Adenosylmethionine => S-Adenosylhomocysteine; enzyme: Phosphatidylethanolamine N-methyltransferase; found in 1 microbe, among them Saccharomyces cerevisiae; source PathBank